EC 5.3.3.1: steroid DELTA-isomerase (BRENDA) (part 3 of 4)
Reaction: a 3-oxo-DELTA5-steroid = a 3-oxo-DELTA4-steroid

Tam, H.; Schlinger, B.A. Activities of 3beta-HSD and aromatase in slices of developing and adult zebra finch brain (2006), Gen. Comp. Endocrinol., 150, 26-33.
Organisms: Taeniopygia guttata
Natural substrates and products: the enzyme is involved in synthesis of sex steroids influencing the development and function of the songbird brain, overview
Substrates and products: bifunctional enzyme possessing 3beta-hydroxysteroid dehydrogenase activity, EC 1.1.1.51, and steroid DELTA-isomerase activity
Source tissue: brain
Names used: 3beta-HSD; 3beta-hydroxysteroid dehydrogenase/isomerase; cf. EC 1.1.1.51 and EC 1.1.1.145

Hutchinson, M.H.; Chase, H.A. Refolding strategies for ketosteroid isomerase following insoluble expression in Escherichia coli (2006), Biotechnol. Bioeng., 94, 1089-1098.
Organisms: Comamonas testosteroni
Protein: ksi (P00947) (i.e. Pseudomonas testosteroni)
Natural substrates and products: 5-Androstene-3,17-dione -> 4-Androstene-3,17-dione
Specific activity: 30600 µmol/min/mg (purified diluted recombinant enzyme)
pH optimum: 7 (assay at)
Temperature optimum: 30 °C (assay at)
Cloning: expression of C-terminally His6-tagged enzyme as insoluble protein in inclusion bodies in Escherichia coli strain BLR(DE3)
Purification: recombinant enzyme from Escherichia coli strain BLR(DE3) to homogeneity by nickel affinity chromatography after dilution refolding, method optimization, overview
Renaturation: 70-87% refolding of recombinant C-terminally His6-tagged enzyme after expression in Escherichia coli as insoluble protein and solubilization by denaturation, detergent treatment, and 40fold dilution by a single-step column-based refolding step with an elution gradient, dilution with buffer 1% bovine serum albumin, 20 mM phosphate, 150 mM NaCl, optimal at pH 6.8, method optimization, overview
Names used: DELTA5-3-ketosteroid isomerase; ketosteroid isomerase; KSI

Hutchinson, M.H.; Morreale, G.; Middelberg, A.P.; Chase, H.A. Production of enzymatically active ketosteroid isomerase following insoluble expression in Escherichia coli (2006), Biotechnol. Bioeng., 95, 724-733.
Organisms: Comamonas testosteroni
Protein: ksi (P00947) (i.e. Pseudomonas testosteroni)
Natural substrates and products: 5-Androstene-3,17-dione -> 4-Androstene-3,17-dione
pH optimum: 7 (assay at)
Temperature optimum: 30 °C (assay at)
Cloning: expression of C-terminally His6-tagged enzyme as insoluble protein in inclusion bodies in Escherichia coli strain BLR(DE3)
Purification: recombinant C-terminally His6-tagged enzyme from Escherichia coli strain BLR(DE3) to homogeneity by expanded bed adsorption column utilizing immobilized metal affinity chromatography, this integrated process greatly simplifies the recovery and purification of inclusion body proteins by removing the need for mechanical cell disruption, repeated inclusion body centrifugation, and difficult clarification operations, chemical extraction is as effective as homogenization at releasing the inclusion body proteins from the bacterial cells, over 99% purity of the enzyme, method optimization and validation, overview
Renaturation: dilution refolding of recombinant enzyme from inclusion bodies, denatured recombinant C-terminally His6-tagged enzyme 10fold with refolding buffer containing 50 mM potassium phosphate, pH 7.0, 4°C, incubation at 4°C for 12 h, urea 0.8 M
Names used: DELTA5-3-ketosteroid isomerase; ketosteroid isomerase; KSI

Hutchinson, M.H.; Chase, H.A. Intensified process for the purification of an enzyme from inclusion bodies using integrated expanded bed adsorption and refolding (2006), Biotechnol. Prog., 22, 1187-1193.
Organisms: Comamonas testosteroni
Protein: ksi (P00947) (i.e. Pseudomonas testosteroni)
Natural substrates and products: 5-Androstene-3,17-dione -> 4-Androstene-3,17-dione
pH optimum: 7 (assay at)
Temperature optimum: 30 °C (assay at)
Cloning: expression of C-terminally His6-tagged enzyme as insoluble protein in inclusion bodies in Escherichia coli strain BLR(DE3)
Purification: recombinant C-terminally His6-tagged enzyme from Escherichia coli strain BLR(DE3) to homogeneity by expanded bed adsorption column utilizing immobilized metal affinity chromatography with denaturant concentration in the feed stream from 8 to 0 M urea, chemical extraction from cells, method optimization and validation, overview
Renaturation: repeated adsorptive refolding in an expanded bed with gradient change in the feed-stream composition from denaturing buffer containing 8 M urea and 50 mM potassium phosphate, pH 6.8 to the refolding buffer containing 50 mM potassium phosphate, pH 6.8, constant liquid feed rate, method evaluation, overview
Names used: DELTA5-3-ketosteroid isomerase; ketosteroid isomerase; KSI

Jang, D.S.; Lee, H.J.; Lee, B.; Hong, B.H.; Cha, H.J.; Yoon, J.; Lim, K.; Yoon, Y.J.; Kim, J.; Ree, M.; Lee, H.C.; Choi, K.Y. Detection of an intermediate during the unfolding process of the dimeric ketosteroid isomerase (2006), FEBS Lett., 580, 4166-4171.
Organisms: Pseudomonas putida
Subunits: detection of an intermediate during the unfolding process of the dimeric ketosteroid isomerase, NMR spectroscopy, circular dichroism and fluorescence spectroscopies, and small angle X-ray scattering and analytical ultracentrifugation of native and fully unfolded enzymes, overview, the formation of a compact intermediate should precede the association of monomers prior to the dimerization process during the folding of KSI
Cloning: overexpression in Escherichia coli strain BL21 (DE3)
Renaturation: detection of an intermediate during the unfolding process of the dimeric ketosteroid isomerase, NMR spectroscopy, circular dichroism and fluorescence spectroscopies, and small angle X-ray scattering and analytical ultracentrifugation of native and fully unfolded enzymes, overview
Names used: ketosteroid isomerase

Meffre, D.; Delespierre, B.; Gouezou, M.; Schumacher, M.; Stein, D.G.; Guennoun, R. 3beta-Hydroxysteroid dehydrogenase/5-ene-4-ene isomerase mRNA expression in rat brain: effect of pseudopregnancy and traumatic brain injury (2007), J. Steroid Biochem. Mol. Biol., 104, 293-300.
Organisms: Rattus norvegicus
Protein: Hsd3b1 (P22071) (Sprague-Dawley rats)
Substrates and products: bifunctional enzyme possessing 3-beta-hydroxy-DELTA5-steroid dehydrogenase, EC 1.1.1.145, and steroid DELTA-isomerase activity
Source tissue: brain (enzyme expression analysis in male and pseudopregnant female rat brain, in situ hybridization, overview, strong expression in olfactory bulb, striatum, cortex, thalamus, hypothalamus, septum, habenula, hippocampus and cerebellum, pseudopregnancy has no effect on enzyme expression in brain, effect of lesions, overview); brain cortex; cerebellum; habenula; hippocampus; hypothalamus; olfactory bulb; septum pellucidum; striatum; thalamus
Names used: 3beta-hydroxysteroid dehydrogenase/5-ene-4-ene isomerase; cf. EC 1.1.1.51 and EC 1.1.1.145

Kraut, D.A.; Sigala, P.A.; Pybus, B.; Liu, C.W.; Ringe, D.; Petsko, G.A.; Herschlag, D. Testing electrostatic complementarity in enzyme catalysis: hydrogen bonding in the ketosteroid isomerase oxyanion hole (2006), PLoS Biol., 4, 501-519.
Organisms: Comamonas testosteroni, Pseudomonas putida
Reaction and mechanism: a 3-oxo-DELTA5-steroid = a 3-oxo-DELTA4-steroid (catalytic mechanism, phenolate binding to the oxyanion hole of ketosteroid isomerase via hydrogen bonding, electrostatic contributions and geometric and electrostatic changes, overview, the KSI reaction involves changes in both geometry and charge distribution as the reaction proceeds from its ground state to its intermediate) [Pseudomonas putida]; a 3-oxo-DELTA5-steroid = a 3-oxo-DELTA4-steroid (catalytic mechanism, phenolate binding to the oxyanion hole of ketosteroid isomerase via hydrogen bonding, electrostatic contributions and geometric and electrostatic changes, overview, the KSI reaction involves changes in both geometry and charge distribution as the reaction proceeds from its ground state to its intermediate, Tyr16 and Asp103 are important in catalysis) [Comamonas testosteroni]
Natural substrates and products: a 3-oxo-DELTA5-steroid <=> a 3-oxo-DELTA4-steroid [Pseudomonas putida, Comamonas testosteroni]
Substrates and products: a 3-oxo-DELTA5-steroid <=> a 3-oxo-DELTA4-steroid (phenolates binding to the oxyanion hole of the enzyme via electrostatic interactions, different binding of transition state analogue and substrate, hydrogen bonds shorten with increasing charge localization, overview) [Comamonas testosteroni]; a 3-oxo-DELTA5-steroid <=> a 3-oxo-DELTA4-steroid (phenolates binding to the oxyanion hole of the enzyme via hydrogen bonding, different binding of transition state analogue and substrate, hydrogen bonds shorten with increasing charge localization, overview) [Pseudomonas putida]; equilenin geometrically and electrostatically resembles the dienolate reaction intermediate and transition state, binding structure to enzyme mutant D40N, overview [Comamonas testosteroni]
KM: kinetics [Pseudomonas putida, Comamonas testosteroni]
Variants: D103A (site-directed mutagenesis of the catalytic residue, the mutant shows 5000fold reduced activity compared tot he wild-type enzyme) [Comamonas testosteroni]; D40N (site-directed mutagenesis, the mutation mimics the protonated aspartate found in the intermediate and equilenin complexes and leads to tighter binding of phenolate and other intermediate analogs) [Pseudomonas putida, Comamonas testosteroni]; Y16F (site-directed mutagenesis of the catalytic residue, the mutant shows 50000fold reduced activity compared tot he wild-type enzyme) [Comamonas testosteroni]
Crystal structure: enzyme mutant D40N bound to phenolate, X-ray diffraction structure determination and analysis at 1.25 A resolution [Pseudomonas putida]
Names used: ketosteroid isomerase [Pseudomonas putida, Comamonas testosteroni]; KSI [Pseudomonas putida, Comamonas testosteroni]

Sharma, K.; Vazquez-Ramirez, R.; Kubli-Garfias, C. A theoretical model of the catalytic mechanism of the DELTA5-3-ketosteroid isomerase reaction (2006), Steroids, 71, 549-557.
Organisms: Pseudomonas sp.
Reaction and mechanism: a 3-oxo-DELTA5-steroid = a 3-oxo-DELTA4-steroid (two-step reaction first, Asp38 acts as a base, abstracting the 4beta-H atom from C-4 of the steroid to form a dienolate as the intermediate, next, the intermediate is reketonized by proton transfer to the 6beta-position, each step goes through its own transition state, catalytic mechanism, theoretical model involving residues Tyr14, Asp38 and Asp99)
Natural substrates and products: 5-Androstene-3,17-dione -> 4-Androstene-3,17-dione
Names used: DELTA5-3-ketosteroid isomerase; KSI

Hunter, A.C.; Coyle, E.; Morse, F.; Dedi, C.; Dodd, H.T.; Koussoroplis, S.J. Transformation of 5-ene steroids by the fungus Aspergillus tamarii KITA: Mixed molecular fate in lactonization and hydroxylation pathways with identification of a putative 3beta-hydroxy-steroid dehydrogenase/DELTA(5)-DELTA(4) isomerase pathway (2008), Biochim. Biophys. Acta, 1791, 110-117.
Organisms: Aspergillus tamarii, Aspergillus tamarii KITA
Substrates and products: identification of a putative 3beta-hydroxy-steroid dehydrogenase/DELTA5-DELTA4 isomerase pathway with the ability to handle both dehydroepiansdrosterone as well as C-17 side-chain containing compounds such as pregnenolone and 3beta-hydroxy-16alpha,17alpha-epoxypregn-5-en-20-one. 3beta-HSD/isomerase activity only occurs following lactonization of the steroidal ring-D. Presence of C-7 allylic hydroxylation, in either epimeric form, inhibits 3beta-HSD/isomerase activity. In Aspergillus tamarii, pregnenolone and 3beta-hydroxy-16alpha,17alpha-epoxypregn-5-en-20-one are metabolized solely through the putative 3beta-HSD/isomerase pathway [Aspergillus tamarii, Aspergillus tamarii KITA]

Aste, N.; Watanabe, Y.; Shimada, K.; Saito, N. Sex- and age-related variation in neurosteroidogenic enzyme mRNA levels during quail embryonic development (2008), Brain Res., 1201, 15-22.
Organisms: Coturnix japonica
Source tissue: prosencephalon (of embryo. Levels of bifunctional 3beta-hydroxysteroid-dehydrogenase/DELTA4-DELTA5-isomerase are sexually dimorphic and developmental age-dependent. MRNA levels are higher in females than in males at E7, whereas this dimorphism is reversed at E9 and E15. In females, the highest mRNA level is at E7, whereas in males the levels are significantly higher at E9 and E17 than at E7 and E11. Sexual dimorphism can only be detcted in prosencephalon, can not be observed before gonadal sexual differentiation, and is not paralleled by a dimorphism in brain content of progesterone)

Sigala, P.A.; Kraut, D.A.; Caaveiro, J.M.; Pybus, B.; Ruben, E.A.; Ringe, D.; Petsko, G.A.; Herschlag, D. Testing geometrical discrimination within an enzyme active site: constrained hydrogen bonding in the ketosteroid isomerase oxyanion hole (2008), J. Am. Chem. Soc., 130, 13696-13708.
Organisms: Comamonas testosteroni, Pseudomonas putida
Protein: ksi (P07445) [Pseudomonas putida]
Crystal structure: 1.2-1.5 A resolution X-ray crystallography, 1H and 19F NMR spectroscopy, quantum mechanical calculations, and transition-state analogue binding measurements of the active site. Packing and binding interactions within the KSI active site can constrain local side-chain reorientation and prevent hydrogen bond shortening by 0.1 A or less. This constraint has substantial energetic effects on ligand binding and stabilization of negative charge within the oxyanion hole. Structural features of the oxyanion hole suggest that hydrogen bond formation to the reacting substrate is geometrically optimal in the transition state but not in the ground state. During steroid isomerization, the hybridization of the substrate oxygen changes from a planar sp2 carbonyl to a tetrahedral sp3 dienolate, altering the spatial distribution of its lone pair electrons. This reorientation of atomic orbitals about the substrate oxygen alters its geometric preference for accepting hydrogen bonds [Comamonas testosteroni, Pseudomonas putida]

Wilde, T.C.; Blotny, G.; Pollack, R.M. Experimental evidence for enzyme-enhanced coupled motion/quantum mechanical hydrogen tunneling by ketosteroid isomerase (2008), J. Am. Chem. Soc., 130, 6577-6585.
Organisms: Comamonas testosteroni
Reaction and mechanism: a 3-oxo-DELTA5-steroid = a 3-oxo-DELTA4-steroid (enzyme enhances the coupled motion/hydrogen tunneling contribution to the rate acceleration over the solution reaction)
Substrates and products: androst-5-ene-3,17-dione <=> androst-4-ene-3,17-dione (alpha-secondary deuterium kinetic isotope effects at C6 of the steroid. Presence of coupled motion/hydrogen tunneling in the enzyme-catalyzed reaction)
Variants: D99A (secondary kinetic isotope effects similar to wild-type. Mutation does not significantly decrease the contribution of coupled motion/hydrogen tunneling to the enzymatic reaction); Y14F (secondary kinetic isotope effects similar to wild-type. Mutation does not significantly decrease the contribution of coupled motion/hydrogen tunneling to the enzymatic reaction)

Lee, H.J.; Yoon, Y.J.; Jang, D.S.; Kim, C.; Cha, H.J.; Hong, B.H.; Choi, K.Y.; Lee, H.C. 15N NMR relaxation studies of Y14F mutant of ketosteroid isomerase: the influence of mutation on backbone mobility (2008), J. Biochem., 144, 159-166.
Organisms: Comamonas testosteroni
Variants: Y14F (study on backbone dynamics in free enzyme and its complex with a steroid analogue, 19-nortestosterone hemisuccinate. Mutation induces a substantial decrease in the order parameters in free enzyme, indicating that the backbone structures become significantly mobile by mutation, while the chemical shift analysis indicates that the structural perturbations are more profound than those of wild-type upon 19-nortestosterone hemisuccinate binding. In the 19-nortestosterone hemisuccinate complexed mutant, the key active site residues including Tyr14, Asp38 and Asp99 or the regions around them remain flexible with significantly reduced S2 values, whereas the S2 values for many of the residues in the mutant enzyme become even greater than those of wild-type)
Crystal structure: study on backbone dynamics in free enzyme and its complex with a steroid analogue, 19-nortestosterone hemisuccinate. Mutation Y14F induces a substantial decrease in the order parameters in free enzyme, indicating that the backbone structures become significantly mobile by mutation, while the chemical shift analysis indicates that the structural perturbations are more profound than those of wild-type upon 19-nortestosterone hemisuccinate binding. In the 19-nortestosterone hemisuccinate complexed mutant, the key active site residues including Tyr14, Asp38 and Asp99 or the regions around them remain flexible with significantly reduced S2 values, whereas the S2 values for many of the residues in the mutant enzyme become even greater than those of wild-type

Lee, H.J.; Jang, do S.; Cha, H.J.; Moon, H.S.; Hong, B.H.; Choi, K.Y.; Lee, H.C. NMR studies on the equilibrium unfolding of ketosteroid isomerase by urea (2008), J. Biochem., 144, 215-221.
Organisms: Pseudomonas putida
Source tissue: cell culture (biotype B)
Subunits: homodimer (determined by 3D NMR, the secondary and tertiary structures of KSI are not affected significantly by urea up to 3.5 M. The chemical shift analysis of 1H-15N HSQC spectra at various urea concentrations reveales that the residues in the dimeric interface region, particularly around the beta5-strand, are significantly perturbed by urea at low concentrations, while the line-width analysis indicates the possibility of conformational exchange at the interface region around the beta6-strand. The interface region primarily around the beta5- and beta6-strands could play an important role as the starting positions in the unfolding process of KSI.)
Cloning: overexpression in Escherichia coli
Purification: 15N labelled KSI is purified from Escherichia coli BL21 DE3 grown in minimal medium (M9) containing 15N ammonium chloride as the nitrogen source.
Renaturation: secondary structure is not significantly affected by urea up to 3.5 M, but the residues in the dimeric interface region are significantly perturbed by urea at low concentrations. The interface region primarily around the beta5- and beta6-strands may play an important role as the starting positions in the unfolding process
Names used: ketosteroid isomerase; KSI

Lee, H.J.; Moon, H.S.; Jang, do S.; Cha, H.J.; Hong, B.H.; Choi, K.Y.; Lee, H.C. Probing the equilibrium unfolding of ketosteroid isomerase through xenon-perturbed (1)H- (15)N multidimensional NMR spectroscopy (2008), J. Biomol. NMR, 40, 65-70.
Organisms: Pseudomonas putida
Protein: biotype B
Source tissue: cell culture
Subunits: homodimer (131 amino acid residues per monomer, xenon is employed as an indirect probe for multidimensional NMR to investigate the structural changes in the urea-induced equilibrium unfolding)
Stability: urea-induced equilibrium unfolding
Cloning: Overexpression of recombinant 15N-KSI from Escherichia coli BL21 DE3
Names used: ketosteroid isomerase; KSI

Thomas, J.L.; Mack, V.L.; Glow, J.A.; Moshkelani, D.; Terrell, J.R.; Bucholtz, K.M. Structure/function of the inhibition of human 3beta-hydroxysteroid dehydrogenase type 1 and type 2 by trilostane (2008), J. Steroid Biochem. Mol. Biol., 111, 66-73.
Organisms: Homo sapiens
Protein: bifunctional 3beta-hydroxysteroid dehydrogenase/DELTA5-DELTA4-isomerase, isoform 3betaHSD1; bifunctional 3beta-hydroxysteroid dehydrogenase/DELTA5-DELTA4-isomerase, isoform 3betaHSD2
Substrates and products: 5-Androstene-3,17-dione -> 4-Androstene-3,17-dione
Cofactors: NADH (Km value 0.0126 mM, pH 7.4, 27°C); NADH (Km value of wild-type 0.0046 mM, pH 7.4, 27°C)
Inhibitors (-): 4alpha,5alpha-epoxy-testosterone; trilostane
Ki: 0.0001 mM for trilostane (wild-type, 27°C, pH 7.4); 0.00041 mM for trilostane (mutant S124T, 27°C, pH 7.4); 0.00083 mM for trilostane (mutant M187T, 27°C, pH 7.4); 0.0016 mM for trilostane (27°C, pH 7.4); 0.0028 mM for 4alpha,5alpha-epoxy-testosterone (mutant M187T, 27°C, pH 7.4); 0.00375 mM for 4alpha,5alpha-epoxy-testosterone (27°C, pH 7.4); 0.0041 mM for 4alpha,5alpha-epoxy-testosterone (wild-type, 27°C, pH 7.4); 0.0043 mM for 4alpha,5alpha-epoxy-testosterone (mutant S124T, 27°C, pH 7.4)
KM: 0.0001 mM for 5-androstene-3,17-dione (wild-type, 27°C, pH 7.4); 0.00041 mM for 5-androstene-3,17-dione (mutant S124T, 27°C, pH 7.4); 0.00083 mM for 5-androstene-3,17-dione (mutant M187T, 27°C, pH 7.4); 0.088 mM for 5-androstene-3,17-dione (27°C, pH 7.4)
kcat: 0.83 s-1 for 5-androstene-3,17-dione (wild-type, 27°C, pH 7.4); 1.46 s-1 for 5-androstene-3,17-dione (mutant M187T, 27°C, pH 7.4); 1.56 s-1 for 5-androstene-3,17-dione (mutant S124T, 27°C, pH 7.4); 13.6 s-1 for 5-androstene-3,17-dione (27°C, pH 7.4)
Variants: M187T (increase in affinity for NADH as an allosteric activator); S124T (11fold decrease in affinity to substrate)
Crystal structure: identification of potentially critical residues M187 and S124 by docking of trilostane or 4alpha,5alpha-epoxy-testosterone into the active site

Chakravorty, D.; Soudackov, A.; Hammes-Schiffer, S. Hybrid quantum/classical molecular dynamics simulations of the proton transfer reactions catalyzed by ketosteroid isomerase: Analysis of hydrogen bonding, conformational motions, and electrostatics (2009), Biochemistry, 48, 10608-10619.
Organisms: Comamonas testosteroni
Protein: ksi (P00947)
Substrates and products: the reaction occurs by a two-step general acid-base mechanism involving a dienolate intermediate. Hybrid quantum/classical molecular dynamics simulations elucidating the geometrical, conformational, and electrostatic changes occurring during the isomerization reaction catalyzed by KSI, calculation of rate constants and modeling of the KSI active site, overview. Electrostaic and conformational changes during the proton transfer reactions, rearrangements, overview
Names used: DELTA5-3-ketosteroid isomerase; ketosteroid isomerase; KSI

Sigala, P.; Caaveiro, J.; Ringe, D.; Petsko, G.; Herschlag, D. Hydrogen bond coupling in the ketosteroid isomerase active site (2009), Biochemistry, 48, 6932-6939.
Organisms: Comamonas testosteroni, Pseudomonas putida
Protein: ksi (P07445) [Pseudomonas putida]
Substrates and products: mechanism of KSI-catalyzed steroid isomerization, direct detection of physical coupling between the Y16 and D103 hydrogen bonds, ligand binding, overview [Pseudomonas putida]; mechanism of KSI-catalyzed steroid isomerization, overview [Comamonas testosteroni]
Inhibitors (-): equilenin (reaction intermediate analogue, binds to the active site, binding structure, overview) [Comamonas testosteroni, Pseudomonas putida]
Variants: D103N/D40N (site-directed mutagenesis, 3,4,5-trifluorophenol bind as ionized phenolate to KSI containing the D103N mutation) [Pseudomonas putida]; Y57F/D40N (site-directed mutagenesis, 3,4,5-trifluorophenol bind as ionized phenolate to KSI containing the Y57F mutation) [Comamonas testosteroni]
Crystal structure: mutant D103N/D40N bound to inhibitor equilenin, hanging drop vapor diffusion method, 0.002 ml of 25 mg/ml protein with equilenin in a molar ratio of 1:1.2 in 40 mM potassium phosphate, pH 7.2, are mixed with 0.002 ml of reservoir solution conraining 1.4 M ammonium sulfate, and 6.5% v/v 2-propanol, pH 7.0, room temperature, 1 week, X-ray diffraction structure determination and analysis at 1.1 A resolution [Pseudomonas putida]
Cloning: expression of wild-type and mutant enzymes in Escherichia coli strain DH5alpha [Comamonas testosteroni, Pseudomonas putida]
Purification: recombinant wild-type and mutant enzymes from Escherichia coli strain DH5alpha to over 99% purity [Comamonas testosteroni, Pseudomonas putida]
Names used: ketosteroid isomerase [Comamonas testosteroni, Pseudomonas putida]; KSI [Comamonas testosteroni, Pseudomonas putida]

Childs, W.; Boxer, S.G. Proton affinity of the oxyanion hole in the active site of ketosteroid isomerase (2010), Biochemistry, 49, 2725-2731.
Organisms: Pseudomonas putida
Inhibitors (-): 2,6-dihydroxynaphthalene; 6-bromo-2-naphthol; 6-cyano-2-naphthol; 6-methoxy-2-naphthol; equilenin; inhibitor development, a series of substituted naphthol inhibitors shows substantial variations in the contributions of the protonated and deprotonated forms when bound to the active site. Method of quantifying the contributions of each protonation state show the oxyanion hole in the active site of wild-type DELTA5-3-ketosteroid isomerase to have a proton affinity equal to a solution pKa of 10.05, which is similar to the measured pKa of 10.0 of the reaction intermediate
Ki: dissociation constants of inhibitors
Variants: D40N (inhibition compared to wild-type enzyme, overview)
Names used: DELTA5-3-ketosteroid isomerase; ketosteroid isomerase

Childs, W.; Boxer, S.G. Solvation response along the reaction coordinate in the active site of ketosteroid isomerase (2010), J. Am. Chem. Soc., 132, 6474-6480.
Organisms: Pseudomonas putida
Substrates and products: the enzyme catalyzes a C-H bond cleavage and formation through an enolate intermediate. Conversion of the ketone substrate to the enolate intermediate is simulated by a photoacid bound to the active site oxyanion hole. The lack of a significant solvation response in KSI suggests a preorganized active site
Inhibitors (-): coumarin 183 (binds tightly in the oxyanion hole of the enzyme and chemically resemble the intermediate in the catalytic cycle. Upon photoexcitation, the pKa of the hydroxyl group changes substantially. This light-activated change in electron density around the photoacid hydroxyl group simulates the change in substrate pKa during the catalytic cycle. When the light-driven reaction analog occurs in the KSI active site, the electrostatic environment changes little); equilenin (binds tightly in the oxyanion hole of the enzyme and chemically resemble the intermediate in the catalytic cycle. Upon photoexcitation, the pKa of the hydroxyl group changes substantially. This light-activated change in electron density around the photoacid hydroxyl group simulates the change in substrate pKa during the catalytic cycle. When the light-driven reaction analog occurs in the KSI active site, the electrostatic environment changes little)
Names used: DELTA5-3-ketosteroid isomerase; ketosteroid isomerase; KSI

Hanoian, P.; Hammes-Schiffer, S. Water in the active site of ketosteroid isomerase (2011), Biochemistry, 50, 6689-6700.
Organisms: Pseudomonas putida
Protein: ksi (P07445)
Substrates and products: 5,10-estrene-3,17-dione -> ?; 5-Androstene-3,17-dione -> 4-Androstene-3,17-dione
Variants: Y16F (the number of water molecules directly hydrogen bonded to the ligand oxygen is one in the Y16F mutant); Y16F/Y32F/Y57F (the number of water molecules directly hydrogen bonded to the ligand oxygen is one in the Y16F/Y32F/Y57F mutant); Y16S (the number of water molecules directly hydrogen bonded to the ligand oxygen is approximately two in the Y16S mutant)
Names used: DELTA5-3-ketosteroid isomerase; KSI

Chakravorty, D.K.; Hammes-Schiffer, S. Impact of mutation on proton transfer reactions in ketosteroid isomerase: insights from molecular dynamics simulations (2010), J. Am. Chem. Soc., 132, 7549-7555.
Organisms: Comamonas testosteroni
Protein: ksi (P00947)
Substrates and products: 5-Androstene-3,17-dione -> 4-Androstene-3,17-dione
Variants: D99L (the mutant shows about 10000fold decreased kcat compared to the wild type enzyme); Y14F (the mutant shows 100000fold decreased kcat compared to the wild type enzyme); Y14F/D99L (the mutant shows 1000000fold decreased kcat compared to the wild type enzyme)
Names used: ketosteroid isomerase; KSI

Tars, K.; Olin, B.; Mannervik, B. Structural basis for featuring of steroid isomerase activity in alpha class glutathione transferases (2010), J. Mol. Biol., 397, 332-340.
Organisms: Homo sapiens
Protein: GSTA3 (Q16772)
Substrates and products: 5-Androstene-3,17-dione -> 4-Androstene-3,17-dione; human GST A3-3 does not stabilize a dienolate by an oxyanion hole in the active site
Crystal structure: GST A3-3 in complex with DELTA5-androstene-3,17-dione, using 100 mM Tris-HCl pH 7.8, 18% (v/v) PEG 4000, and 2 mM dithiothreitol
Purification: glutathione-Sepharose column chromatography
Names used: 3-Oxosteroid DELTA5-DELTA4-isomerase; 3beta-HSD; DELTA5-3-ketosteroid isomerase; glutathione transferase A3-3; GST A3-3

Ewald, W.; Werbin, H.; Chaikoff, I.L. Evidence for the presence of 17-hydroxypregnenedione isomerase in beef adrenal cortex (1965), Biochim. Biophys. Acta, 111, 306-12.
Organisms: Bos taurus
Substrates and products: pregn-5-ene-3,20-dione-17alpha-ol -> 17alpha-hydroxyprogesterone
Source tissue: adrenal cortex

Wojciechowicz, B.; Kotwica, G.; Kolakowska, J.; Franczak, A. The activity and localization of 3beta-hydroxysteroid dehydrogenase/DELTA(5)-DELTA(4) isomerase and release of androstenedione and progesterone by uterine tissues during early pregnancy and the estrous cycle in pigs (2013), J. Reprod. Dev., 59, 49-58.
Organisms: Sus scrofa
Substrates and products: dehydroepiandrosterone -> androstenedione; pregnenolone -> progesterone
Function: physiological function (the enzyme is responsible for progesterone and androstenedione production)
Expression: up-regulated (during the estrous cycle, the endometrial enzyme activity is higher on days 10 to 11 and decreases on days 12 to 13 and days 15 to 16)
Source tissue: endometrium; myometrium; uterus
Names used: 3beta-HSD; 3beta-hydroxysteroid dehydrogenase/DELTA5-DELTA4 isomerase

van der Kamp, M.W.; Chaudret, R.; Mulholland, A.J. QM/MM modelling of ketosteroid isomerase reactivity indicates that active site closure is integral to catalysis (2013), FEBS J., 280, 3120-3131.
Organisms: Comamonas testosteroni
Natural substrates and products: 5-Androstene-3,17-dione -> 4-Androstene-3,17-dione
Inhibitors (-): 5alpha-androstan-3,17-dione
Variants: D38E (the mutant gives similar free energies to the native enzyme, with catalytic constants approximately 200-300times less than in wild type enzyme)
Names used: DELTA5-3-keto steroid isomerase; ketosteroid isomerase; KSI

Jha, S.K.; Ji, M.; Gaffney, K.J.; Boxer, S.G. Site-specific measurement of water dynamics in the substrate pocket of ketosteroid isomerase using time-resolved vibrational spectroscopy (2012), J. Phys. Chem. B, 116, 11414-11421.
Organisms: Pseudomonas putida
Variants: D40N (the mutation does not perturb the gross tertiary and secondary structure of the enzyme The D40N mutant mimics the charge distribution of the enzyme active site in the intermediate state (protonated base), and is not the active form of the enzyme)
Names used: DELTA5-3-keto steroid isomerase; KSI

Parker, M.; Osuna, S.; Bollot, G.; Vaddypally, S.; Zdilla, M.; Houk, K.; Schafmeister, C. Acceleration of an aromatic claisen rearrangement via a designed spiroligozyme catalyst that mimics the ketosteroid isomerase catalytic dyad (2014), J. Am. Chem. Soc., 136, 3817-3827 .
Organisms: Pseudomonas putida
Protein: ksi (P07445)
Natural substrates and products: a 3-oxo-DELTA5-steroid -> a 3-oxo-DELTA4-steroid
Substrates and products: 5-Androstene-3,17-dione -> 4-Androstene-3,17-dione
Names used: ketosteroid isomerase; KSI

Ito, M.; Brinck, T. Novel approach for identifying key residues in enzymatic reactions Proton abstraction in ketosteroid isomerase (2014), J. Phys. Chem. B, 118, 13050-13058 .
Organisms: Comamonas testosteroni
Substrates and products: cyclopent-2-enone -> cyclopenta-1,4-dien-1-ol
Names used: ketosteroid isomerase; KSI

Jang, D.S.; Choi, G.; Cha, H.J.; Shin, S.; Hong, B.H.; Lee, H.J.; Lee, H.C.; Choi, K.Y. Contribution of a low-barrier hydrogen bond to catalysis is not significant in ketosteroid isomerase (2015), Mol. Cells, 38, 409-415 .
Organisms: Pseudomonas putida
Protein: ksi (P07445)
Substrates and products: 5-Androstene-3,17-dione -> 4-Androstene-3,17-dione
Inhibitors (-): androstenolone; equilenin; estrone
KM: 0.0171 mM for 5-androstene-3,17-dione (mutant enzyme Y14F, at pH 7.0, temperature not specified in the publication); 0.023 mM for 5-androstene-3,17-dione (mutant enzyme Y55F, at pH 7.0, temperature not specified in the publication); 0.0417 mM for 5-androstene-3,17-dione (mutant enzyme Y115F, at pH 7.0, temperature not specified in the publication); 0.0499 mM for 5-androstene-3,17-dione (wild type enzyme, at pH 7.0, temperature not specified in the publication); 0.0502 mM for 5-androstene-3,17-dione (mutant enzyme Y30F/Y55F, at pH 7.0, temperature not specified in the publication); 0.0552 mM for 5-androstene-3,17-dione (mutant enzyme Y30F, at pH 7.0, temperature not specified in the publication); 0.0773 mM for 5-androstene-3,17-dione (mutant enzyme Y30F/Y55F/Y115F, at pH 7.0, temperature not specified in the publication)
kcat: 13.3 s-1 for 5-androstene-3,17-dione (mutant enzyme Y14F, at pH 7.0, temperature not specified in the publication); 3510 s-1 for 5-androstene-3,17-dione (mutant enzyme Y55F, at pH 7.0, temperature not specified in the publication); 10700 s-1 for 5-androstene-3,17-dione (mutant enzyme Y30F/Y55F, at pH 7.0, temperature not specified in the publication); 12200 s-1 for 5-androstene-3,17-dione (mutant enzyme Y30F/Y55F/Y115F, at pH 7.0, temperature not specified in the publication); 14500 s-1 for 5-androstene-3,17-dione (mutant enzyme Y115F, at pH 7.0, temperature not specified in the publication); 17800 s-1 for 5-androstene-3,17-dione (mutant enzyme Y30F, at pH 7.0, temperature not specified in the publication); 21000 s-1 for 5-androstene-3,17-dione (wild type enzyme, at pH 7.0, temperature not specified in the publication)
kcat/KM: 780 mM-1 s-1 for 5-androstene-3,17-dione (mutant enzyme Y14F, at pH 7.0, temperature not specified in the publication); 150000 mM-1 s-1 for 5-androstene-3,17-dione (mutant enzyme Y55F, at pH 7.0, temperature not specified in the publication); 160000 mM-1 s-1 for 5-androstene-3,17-dione (mutant enzyme Y30F/Y55F/Y115F, at pH 7.0, temperature not specified in the publication); 210000 mM-1 s-1 for 5-androstene-3,17-dione (mutant enzyme Y30F/Y55F, at pH 7.0, temperature not specified in the publication); 330000 mM-1 s-1 for 5-androstene-3,17-dione (mutant enzyme Y30F, at pH 7.0, temperature not specified in the publication); 350000 mM-1 s-1 for 5-androstene-3,17-dione (mutant enzyme Y115F, at pH 7.0, temperature not specified in the publication); 430000 mM-1 s-1 for 5-androstene-3,17-dione (wild type enzyme, at pH 7.0, temperature not specified in the publication)
Variants: Y115F (the mutant shows about 68% activity compared to the wild type enzyme); Y14F (the mutant shows almost no activity compared to the wild type enzyme); Y30F (the mutant shows about 84% activity compared to the wild type enzyme); Y30F/Y55F (the mutant shows about 50% activity compared to the wild type enzyme); Y30F/Y55F/Y115F (the mutant shows about 57% activity compared to the wild type enzyme); Y55F (the mutant shows about 17% activity compared to the wild type enzyme)
Crystal structure: mutant enzyme Y30F/Y55F/Y115F/D38N KSI complexed with equilenin, hanging drop vapor diffusion method, using 0.1 M sodium acetate, pH 4.5, 0.6 M ammonium acetate, and 30% PEG 4000
Cloning: expressed in Escherichia coli BL21(DE3) cells
Names used: DELTA5-3-ketosteroid isomerase; KSI